Pathway figure: Pathway for synthesis of Met, SAM, and Thr
Paper: Constitutive Overexpression of Cystathionine γ-Synthase in Arabidopsis Leads to Accumulation of Soluble Methionine and S-Methylmethionine. Jungsup Kim, et al. Plant Physiol. 2002 Jan;128(1):95-107. PMC148947, Figure 1

Caption: Pathway for synthesis of Met, SAM, and Thr. The pathway is as described in the text. SMM, S-methyl-Met; THF, 5-methyltetrahydrofolate; SAM, S-adenosyl-l-Met; CGS, cystathionine γ-synthase; TS, Thr synthase. Solid arrows refer to enzymatic steps and dotted arrows refer to regulatory steps. The arrow from Asp to OPH represents four enzymatic steps.
